Organism: Homo sapiens

Regulation collected from pathway and interaction resources:
ATM (Serine-protein kinase ATM) acts on [this gene product] [PhosphoSite, SPIKE, iPTMnet; PMID 17525332]
ATR (Serine/threonine-protein kinase ATR) acts on [this gene product] [SPIKE; PMID 17478428]
FOXP3 (Forkhead box protein P3) regulates transcription of [this gene product] [HTRIdb; PMID 20554955]
hsa-miR-149 targets the mRNA of [this gene product] [miRTarBase; PMID 23144691]
Phosphorylation at Ser115 by ATM [PhosphoSite]
Binding partners, no direction known: RASSF8 [HINT, HuRI, IntAct; PMID 33961781, 32296183]; ZBTB25 [HINT, HuRI, IntAct; PMID 33961781, 32296183]; ZNF639 [HINT, HuRI, IntAct; PMID 33961781, 32296183]

Intercellular roles and location: intracellular

Target: ZBTB2
Identifier: Q8N680
Protein name: Zinc finger and BTB domain-containing protein 2